DYNC1LI1: innate immunity interactions
Curated in InnateDB. Organism: Homo sapiens.

- Complex of 3 interactors (physical association). far western blotting, PMID 20026645
- IKBKG interacts with DYNC1LI1 (physical association). far western blotting, PMID 20026645